diisopropyl 1,3-dithiol-2-ylidenemalonate
Rattus norvegicus, Comparative Toxicogenomics Database, MeSH C024808

Interactions in context:
- diisopropyl 1,3-dithiol-2-ylidenemalonate inhibits the reaction [Chloroform results in increased activity of GPT protein] (PMID 3795300)
